MNXR95884: Xenobiotic transport

Reaction: alpha-Pinene-oxide (MNXM2972) [side 1] = alpha-Pinene-oxide (MNXM2972) [side 2]
Mass and charge balanced. Transport between compartments.

The same reaction in each source database:
- BiGG APNNOXte (Xenobiotic transport): Alpha-Pinene-oxide [cytosol] = Alpha-Pinene-oxide [extracellular]
- BiGG EX_apnnox_e (Alpha-Pinene-oxide exchange): Alpha-Pinene-oxide [model boundary] = Alpha-Pinene-oxide [extracellular]
- VMH APNNOXte: alpha-pinene oxide [extracellular] => alpha-pinene oxide [cytosol]
